RHEA:88451: N-(heptanoyl)-L-tyrosine + O2 = (2E)-N-(heptanoyl)-2-dehydrotyrosine + H2O2

Left side:
- N-(heptanoyl)-L-tyrosine [N-(heptanoyl)-L-tyrosine(1-)]: CHEBI:747634; formula C16H22NO4, charge -1
- O2 [dioxygen]: CHEBI:15379; formula O2, charge 0; SMILES O=O
Right side:
- (2E)-N-(heptanoyl)-2-dehydrotyrosine [(2E)-N-(heptanoyl)-2-dehydrotyrosine(1-)]: CHEBI:747705; formula C16H20NO4, charge -1
- H2O2 [hydrogen peroxide]: CHEBI:16240; formula H2O2, charge 0; SMILES OO
Status: approved, chemically balanced.
Specific form of: an N-(fatty acyl)-L-tyrosine + O2 = a (2E)-N-acyl-2-dehydrotyrosine + H2O2 (RHEA:88247)

Literature: PMID:34099916
